SUPT7L (suppressor of Ty 7 (S. cerevisiae)-like)
Signalling relations curated in SPIKE. Organism: Homo sapiens.

- Member of: TFTC (complex); STAGA (complex)
- Interacts with: PTN (Y2H) [PMID 16169070, 17145710]